Organism: Bacillales
Source: RegPrecise 3
Regulator type: Transcription factor
Genomes: Bacillus subtilis subsp. subtilis str. 168 (2 genes); Bacillus cereus ATCC 14579 (2 genes); Bacillus licheniformis DSM 13 (1 genes); Bacillus amyloliquefaciens FZB42 (1 genes)
Most common sites: ACTGGTAT-(16)-ACTGGCTG-(8)-AGGCCAAT, GCTGGCAT-(16)-ATTGGCTA-(8)-ATGCCATT, TCTGACCC-(16)-TCTGATAC-(8)-GTACCAGA, ACTGGCCT-(16)-ACTGCCAC-(8)-AGGGCAGT, TCTGGTAT-(16)-ACTGGTCA-(8)-AGCCCAGT, ACTGGCAT-(16)-ACTGGCCA-(8)-AGGCCAAT

Regulated gene orthologs, most conserved first:
- ydeK (Permease of the drug/metabolite transporter (DMT) superfamily): 3 of 4 genomes (BSU05230, BC0582, RBAM_005850)
- yhdJ (Acetyltransferase (EC 2.3.1.-)): 3 of 4 genomes (BSU09490, BC2069, BLi01017)

Regulog: YhdI/YdeL - Bacillales
Biological process: Metabolite transport
Regulator family: GntR/MocR
